2,4,6-triphenyl-1,3-dioxane
Mus musculus, Comparative Toxicogenomics Database, MeSH C054589

2,4,6-triphenyl-1,3-dioxane analog results in increased expression of protein:
- Cyp2b10 (PMID 21982821)

2,4,6-triphenyl-1,3-dioxane analog results in increased activity of protein:
- Nr1i3 (PMID 21982821)

Interactions in context:
- [2,4,6-triphenyl-1,3-dioxane analog results in increased activity of NR1I3 protein] which results in increased expression of CYP2B10 mRNA (PMID 21982821)
